MNXR96980: Cyanophycinase

Reaction: L-aspartate (MNXM1364497) + Cyanophycin (multi-Larginyl-poli [L--aspartic acid]) polimer (n) (MNXM147455) + L-arginine (MNXM739527) = Cyanophycin (multi-Larginyl-poli [L--aspartic acid]) polimer (n+2) (MNXM147456) + 2 H2O (WATER)
Not balanced or not checked.

The same reaction in each source database:
- BiGG CYPHYC (Cyanophycinase): L-Arginine + L-Aspartate + Cyanophycin (multi-Larginyl-poli [L--aspartic acid]) polimer (n) = 2 H2O H2O + Cyanophycin (multi-Larginyl-poli [L--aspartic acid]) polimer (n+2)
